Organism: Homo sapiens

Steps (the source gives no order; links and order are inferred where one step's product is used by another):

Step 1. Complex assembly
Inputs: IL-7 (ITGA2B) [extracellular region] + IL-7Ra/JAK1
Outputs: IL-7Ra/JAK1/IL-7
Where:
  IL-7Ra/JAK1 = complex of JAK1, IL-7Ra (Il7r)
  IL-7Ra/JAK1/IL-7 = complex of IL-7 (ITGA2B), JAK1, IL-7Ra (Il7r)
Leads to: step 2

Step 2. Complex assembly
Inputs: gamma-c (IL2RG) + IL-7Ra/JAK1/IL-7
Outputs: IL-7/IL-7Ra/IL-2R-gamma/JAK1
Where:
  IL-7/IL-7Ra/IL-2R-gamma/JAK1 = complex of IL-7 (ITGA2B), JAK1, IL-7Ra (Il7r), gamma-c (IL2RG)
Leads to: step 3

Step 3.
Inputs: IL-7/IL-7Ra/IL-2R-gamma/JAK1
Outputs: IL-7/IL-7Ra/IL-2R-gamma/JAK1/JAK3
Catalyst: JAK3
Where:
  IL-7/IL-7Ra/IL-2R-gamma/JAK1/JAK3 = complex of gamma-c (IL2RG) {active}, IL-7 (ITGA2B), JAK3, IL-7Ra (Il7r) {active}, JAK1 {active}
Leads to: step 9, step 10, step 11, step 12, step 13, step 4

Step 4.
Inputs: STAT5
Outputs: STAT5 {active}
Catalyst: IL-7/IL-7Ra/IL-2R-gamma/JAK1/JAK3
Where:
  STAT5 = any of Stat5a, Stat5b
  STAT5 {active} = any of Stat5a, Stat5b
Leads to: step 5

Step 5. Complex assembly
Inputs: 2 STAT5 {active}
Outputs: STAT5/STAT5 [cytoplasm]
Where:
  STAT5/STAT5 = complex of 2 STAT5 {active}
Leads to: step 6

Step 6. Transport
Inputs: STAT5/STAT5 [cytoplasm]
Outputs: STAT5/STAT5 [nucleus]
Leads to: step 7

Step 7. Complex assembly
Inputs: STAT5/STAT5 + Nmi/p300/CBP
Outputs: STAT5/STAT5/Nmi/p300/CBP
Location: nucleus
Where:
  Nmi/p300/CBP = complex of histone acetyltransferase (CREBBP), p300 (EP300), Nmi
  STAT5/STAT5/Nmi/p300/CBP = complex of histone acetyltransferase (CREBBP), p300 (EP300), Nmi, 2 STAT5 {active}
Leads to: step 8

Step 8. Gene expression
Activated by: STAT5/STAT5/Nmi/p300/CBP [nucleus]

Step 9.
Inputs: PI3K
Outputs: PI3K {active}
Catalyst: IL-7/IL-7Ra/IL-2R-gamma/JAK1/JAK3
Where:
  PI3K = complex of PI3K regulatory subunit polypeptide 1 (PIK3R1), phosphatidylinositol-4,5-bisphosphate 3-kinase (PIK3CA)
  PI3K {active} = complex of PI3K regulatory subunit polypeptide 1 (PIK3R1), phosphatidylinositol-4,5-bisphosphate 3-kinase (PIK3CA)
Leads to: cell proliferation

Step 10.
Inputs: BCL-2 (BCL2)
Outputs: BCL-2 (BCL2) {active}
Catalyst: IL-7/IL-7Ra/IL-2R-gamma/JAK1/JAK3
Leads to: cell survival

Step 11.
Inputs: FYN
Outputs: FYN {active}
Catalyst: IL-7/IL-7Ra/IL-2R-gamma/JAK1/JAK3
Leads to: cell proliferation

Step 12.
Inputs: LCK
Outputs: LCK {active}
Catalyst: IL-7/IL-7Ra/IL-2R-gamma/JAK1/JAK3
Leads to: cell proliferation

Step 13.
Inputs: PYK2 (PTK2B)
Outputs: PYK2 (PTK2B) {active}
Catalyst: IL-7/IL-7Ra/IL-2R-gamma/JAK1/JAK3
Leads to: cell survival

Members (16): BCL2, CREBBP, EP300, FYN, IL2RG, ITGA2B, Il7r, JAK1, JAK3, LCK, NMI, PIK3CA, PIK3R1, PTK2B, STAT5A, STAT5B

Pathway: il-7 signal transduction
BioCarta (as imported by the Pathway Interaction Database) il7pathway

Outcomes:
- cell survival: activated by: PYK2 (PTK2B) {active}
- cell survival: activated by: BCL-2 (BCL2) {active}
- cell proliferation: activated by: PI3K {active}
- cell proliferation: activated by: LCK {active}
- cell proliferation: activated by: FYN {active}